Reaction: CO2 + a 2-(all-trans-polyprenyl)phenol = a 4-hydroxy-3-polyprenylbenzoate
Not balanced or not checked.

The same reaction in each source database:
- MetaCyc: a 4-hydroxy-3-polyprenylbenzoate + H+ => a 2-(all-trans-polyprenyl)phenol + CO2
- ModelSEED: H+ + 4-Hydroxy-3-polyprenylbenzoates = CO2 + 2-Polyprenyl-Phenol

Names: 4-hydroxy-3-polyprenylbenzoate decarboxylase
EC numbers: 4.1.1.98 (4-hydroxy-3-polyprenylbenzoate decarboxylase)
Source identifiers: MetaCyc RXN-15309, ModelSEED rxn43246
MetaNetX MNXR119270
